MNXR202253: reaction in the MetaNetX namespace

Reaction: decanoate + reduced [NADPH--hemoprotein reductase] + O2 = oxidized [NADPH--hemoprotein reductase] + 10-hydroxydecanoate + H2O
Not balanced or not checked.

The same reaction in each source database:
- Rhea 75283: decanoate + reduced [NADPH--hemoprotein reductase] + O2 = 10-hydroxydecanoate + oxidized [NADPH--hemoprotein reductase] + H2O + H(+)
